A drug group

The drug group described above: Idroxioleic acid
KEGG drug group DG03326

Members:
  D12994  Idroxioleic acid (USAN/INN)
  D12995  Idroxioleate sodium (USAN)

Comment:
  ATC code: L01XX85
